Causal activity model. Organism: Danio rerio.

1. activity of cd9b [PMID 34847198]
   is causally upstream of or within posterior lateral line neuromast primordium migration [PMID 34847198]

2. activity of cxcl12a [PMID 34847198]
   is causally upstream of or within posterior lateral line neuromast primordium migration [PMID 34847198]

3. activity of cxcr4b [PMID 34847198]
   is causally upstream of or within posterior lateral line neuromast primordium migration [PMID 34847198]

Gene products: cd9b, cxcl12a, cxcr4b

Model: posterior lateral line neuromast primordium migration enabled by cd9b Drer